Monoalkylmonoacylglycerol

SwissLipids class SLM:000117138.
Abbreviation: DAG(O-) | DG(O-)
Synonyms: Diacylglycerol (O-)
Parent class: Diradylglycerols
Formula: C4H6O4R2
SMILES: [*]OCC(CO[*])O[*]
ChEBI: CHEBI:76582
Subclasses: 1-O-alkyl-2-acylglycerol; 1(3)-O-(alk-1-enyl)-2-acylglycerol; 1-O-alkyl-3-acylglycerol
Lipid structures in the class: 1245